# Nmi-Rpa2-Rrn3 complex
Organism: Mus musculus
Source: CORUM 5.0

Subunits:
1. Nmi
2. Rpa2
3. Rrn3